# C1a-C1a:C1y+*-*+C2c:*-*; C1y-C2a:C1a+C2y-*+*:C1y-C2y; C1y-C2y:*-*:C1x+C1y+C1y-C1x+C1y+C2a; C2a-C1b:*-O2b:C2b-C2b; C2x-C1b:*-*:C1x+C2y-C1b+C2c; C2y-C2c:C1y+*-*+C1a:C2b+C2x-C2b+C1b
KEGG reaction class RC02437 (atom-type changes at the reaction centre, the different atoms and the matched atoms)

## Substrate-product pairs
  ent-Copalyl diphosphate / ent-Cassa-12,15-diene

## Reactions
  ent-Copalyl diphosphate <=> ent-Cassa-12,15-diene + Diphosphate (R09119)
